8 reactions in ModelSEED biochemistry, ordered through shared intermediates.

1. H+ + meso-2,6-Diaminopimelate => CO2 + L-Lysine
  meso-2,6-diaminoheptanedioate carboxy-lyase (L-lysine-forming), rxn00313; EC 4.1.1.20
2. ATP + L-Aspartate <=> ADP + 4-Phospho-L-aspartate
  ATP:L-aspartate 4-phosphotransferase, rxn00337; EC 2.7.2.4; dG'0 4.6 +/- 0.0 kcal/mol (openTECR)
3. NADP + Phosphate + L-Aspartate4-semialdehyde <=> NADPH + H+ + 4-Phospho-L-aspartate
  L-Aspartate-4-semialdehyde:NADP+ oxidoreductase (phosphorylating), rxn01643; EC 1.2.1.11; dG'0 -2.1 +/- 1.0 kcal/mol (openTECR)
4. Pyruvate + L-Aspartate4-semialdehyde => 2 H2O + H+ + Dihydrodipicolinate
  L-Aspartate-4-semialdehyde hydro-lyase (adding pyruvate and cyclizing), rxn01644; EC 4.2.1.52
5. H2O + NADP + meso-2,6-Diaminopimelate <=> NADPH + NH3 + H+ + L-2-Amino-6-oxopimelate
  meso-2,6-diaminoheptanedioate:NADP+ oxidoreductase (deaminating), rxn01991; EC 1.4.1.16; dG'0 8.6 +/- 0.6 kcal/mol (eQuilibrator)
6. L-2-Amino-6-oxopimelate => H2O + H+ + tetrahydrodipicolinate
  R04336, rxn03012; EC 3.5.99.-
7. H2O + tetrahydrodipicolinate + NAD-P-OR-NOP <=> H+ + (2S,4S)-4-Hydroxy-2,3,4,5-tetrahydrodipicolinate + NADH-P-OR-NOP
  unnamed reaction, rxn44123; EC 1.17.1.8
8. Pyruvate + L-Aspartate4-semialdehyde => H2O + H+ + (2S,4S)-4-Hydroxy-2,3,4,5-tetrahydrodipicolinate
  L-aspartate-4-semialdehyde hydro-lyase [adding pyruvate and cyclizing; (2S,4S)-4-hydroxy-2,3,4,5-tetrahydrodipicolinate-forming], rxn40037; EC 4.3.3.7

These steps belong to the MetaCyc pathway L-lysine biosynthesis III.
Classes: L-lysine Biosynthesis; Proteinogenic Amino Acid Biosynthesis; Amino Acid Biosynthesis